ethylisopropylamiloride
Mytilus galloprovincialis, Comparative Toxicogenomics Database, MeSH C039614

Interactions in context:
- ethylisopropylamiloride inhibits the reaction [Cadmium results in increased activity of PKM protein] (PMID 15073199)
